Data on one enzyme class from the literature (BRENDA)
Reaction: (25S)-26-hydroxycholest-4-en-3-one + 2 reduced ferredoxin [iron-sulfur] cluster + 2 H+ + O2 = (25S)-26-oxocholest-4-en-3-one + 2 oxidized ferredoxin [iron-sulfur] cluster + 2 H2O
Natural substrates and products in Mycobacterium tuberculosis: 27-hydroxycholest-4-en-3-one + 4 reduced ferredoxin [iron-sulfur] cluster + 4 H+ + O2 -> cholest-4-en-3-one-27-oic acid + 4 oxidized ferredoxin [iron-sulfur] cluster + 3 H2O [Ouellet 2010]; cholest-4-en-3-one + 2 reduced ferredoxin [iron-sulfur] cluster + 2 H+ + O2 -> 27-hydroxycholest-4-en-3-one + 2 oxidized ferredoxin [iron-sulfur] cluster + H2O (physiological substrate, the enzyme hydroxylates cholest-4-en-3-one at C-27) [Ouellet 2010]; cholest-5-en-3-beta-ol + 6 reduced [2Fe-2S] ferredoxin + 3 O2 -> (25S)-3beta-hydroxycholest-5-en-26-oate + 6 oxidized [2Fe-2S] ferredoxin + 4 H2O [Johnston 2012]; no substrates: 25-thia-27-norcholesterol, 24-bromochol-5-enol, 26-methylcholesta-5,25(26)-dienol [Johnston 2012]
Substrates and products in Mycobacterium tuberculosis: cholest-4-en-3-one + 2 reduced ferredoxin [iron-sulfur] cluster + 2 H+ + O2 -> 26-hydroxycholest-4-en-3-one + 2 oxidized ferredoxin [iron-sulfur] cluster + H2O [Ouellet 2011]; cholesterol + 2 reduced ferredoxin [iron-sulfur] cluster + 2 H+ + O2 -> 27-hydroxycholesterol + 2 oxidized ferredoxin [iron-sulfur] cluster + H2O [McLean 2009]; cholest-4-en-3-one + 2 reduced ferredoxin [iron-sulfur] cluster + 2 H+ + O2 -> 26-hydroxycholest-4-en-3-one + 2 oxidized ferredoxin [iron-sulfur] cluster + H2O (hydroxylation occurs at carbon 26 of the steroid side chain) [Capyk 2009]; cholesterol + reduced ferredoxin [iron-sulfur] cluster + O2 -> 26-hydroxycholesterol + oxidized ferredoxin [iron-sulfur] cluster + H2O (hydroxylation occurs at carbon 26 of the steroid side chain) [Capyk 2009]; cholest-4-en-3-one + 2 reduced ferredoxin [iron-sulfur] cluster + 2 H+ + O2 -> (25S)-26-hydroxycholest-4-en-3-one + 2 oxidized ferredoxin [iron-sulfur] cluster + H2O (product: CYP125A1 generates oxidized sterols of the (25S)-26-hydroxy configuration) [Johnston 2010]; cholesterol + reduced ferredoxin [iron-sulfur] cluster + O2 -> 26-hydroxycholesterol + oxidized ferredoxin [iron-sulfur] cluster + H2O [Johnston 2010]; (25S)-25-bromo-27-norcholesterol + 6 reduced [2Fe-2S] ferredoxin + 3 O2 -> (25S)-25-bromo-27-norcholesterol-26-oate + 6 oxidized [2Fe-2S] ferredoxin + 4 H2O [Johnston 2012]; 26-methylcholesterol + 6 reduced [2Fe-2S] ferredoxin + 3 O2 -> (25S)-3beta-hydroxycholest-5-en-27-oate + 6 oxidized [2Fe-2S] ferredoxin + 4 H2O [Johnston 2012]
Cofactors in Mycobacterium tuberculosis: NADH [Ouellet 2011, Capyk 2009, Johnston 2010]; heme [McLean 2009]; NADPH [McLean 2009, Ouellet 2010]
Inhibitors (-) in Mycobacterium tuberculosis: nitric oxide (reversible inhibition) [Ouellet 2009]; alpha-[(4-methylcyclohexyl)carbonyl amino]-N-4-pyridinyl-1H-indole-3-propanamide (LP10, 30% inhibition at 0.2 mM) [Ouellet 2011]
KM in Mycobacterium tuberculosis: 1.2 mM for O2 (apparent value, Km above 1.2 mM, in 0.1 M potassium phosphate at pH 7.0, temperature not specified in the publication) [Capyk 2009]; 0.0107 mM for cholesterol (pH and temperature not specified in the publication) [Johnston 2010]; 0.0208 mM for cholest-4-en-3-one (pH and temperature not specified in the publication) [Johnston 2010]
kcat in Mycobacterium tuberculosis: 0.47 s-1 for cholesterol (pH and temperature not specified in the publication) [Johnston 2010]; 2.92 s-1 for cholest-4-en-3-one (pH and temperature not specified in the publication) [Johnston 2010]; 0.3 s-1 for (25S)-25-bromo-27-norcholesterol (pH 7.5, 25°C) [Johnston 2012]; 0.317 s-1 for 26-methylcholesterol (pH 7.5, 25°C) [Johnston 2012]; 0.467 s-1 for cholest-5-en-3-beta-ol (pH 7.5, 25°C) [Johnston 2012]
kcat/KM in Mycobacterium tuberculosis: 11000 mM-1 s-1 for O2 (apparent value, in 0.1 M potassium phosphate at pH 7.0, temperature not specified in the publication) [Capyk 2009]
Function in Mycobacterium tuberculosis: physiological function (Cyp125 is not essential for the growth of Mycobacterium tuberculosis on cholesterol) [Capyk 2009]; metabolism (CYP125A1 is a key enzyme in cholesterol metabolism and plays a crucial role in circumventing the deleterious effect of cholest-4-en-3-one) [Ouellet 2010]; physiological function (CYP125A1 is required to incorporate the cholesterol side chain carbon atoms into cellular lipids. CYP125A1 is essential for growth of CDC1551 in media containing cholesterol or cholest-4-en-3-one) [Ouellet 2010]
Variants in Mycobacterium tuberculosis: C429L (the modification affect neither the binding nor the catalytic properties of the enzyme) [Ouellet 2011]
Molecular weight in Mycobacterium tuberculosis: 46400 Da (MALDI-TOF mass spectrometry) [Capyk 2009]
Thermal stability in Mycobacterium tuberculosis: 65 °C (the enzyme is heat inactivated by incubation at 65°C for 30 min) [Capyk 2009]
Crystal structure in Mycobacterium tuberculosis: hanging drop vapor diffusion method, using 2.0 M ammonium sulfate, 0.1 M bis-Tris (pH 5.5) and 0.5 M NaCl (truncated enzyme C429L in complex with inhibitor) or 0.1 M ammonium acetate, 0.1 M bis-Tris (pH 5.5) and 17% PEG 10000, or 2.0 M ammonium sulfate and 0.1 M Tris HCl pH 8.5 (truncated enzyme C429L without any ligand) [Ouellet 2011]; sitting drop vapor diffusion method, using MgCl2 with 0.1 M HEPES, pH 7.0 or 7.5, and 20% (w/v) PEG 6000 or 25% (w/v) PEG 3350, respectively [McLean 2009]; enzyme bound to cholest-4-en-3-one, hanging drop vapor diffusion method, using 0.2 M ammonium sulfate, 0.1 M bis-Tris, pH 5.5, and 25% (w/v) PEG 3350 [Ouellet 2010]
Cloning in Mycobacterium tuberculosis: expressed in Escherichia coli DH5alpha cells [Ouellet 2009, Ouellet 2010]; expressed in Escherichia coli HMS174 (DE3) cells [McLean 2009]; expressed in Rhodococcus jostii strain RHA1 [Capyk 2009]; expressed in Escherichia coli [Johnston 2010]
Purification in Mycobacterium tuberculosis: Ni2+-affinity column chromatography and Q Sepharose column chromatography [Ouellet 2009]; Ni-NTA resin column chromatography, Resource-Q column chromatography, and Sephacryl S-200 gel filtration [McLean 2009]; Source 15Q column chromatography [Capyk 2009]
Substrates and products in Mycolicibacterium smegmatis: 7alpha-hydroxycholest-4-en-3-one + 6 reduced ferredoxin [iron-sulfur] cluster + 6 H+ + 3 O2 -> (25S)-7alphahydroxy-3-oxocholest-4-en-26-oate + 6 oxidized ferredoxin [iron-sulfur] cluster + 4 H2O [Frank 2015]; cholest-4-en-3-one + 6 reduced ferredoxin [iron-sulfur] cluster + 6 H+ + 3 O2 -> (25S)-3-oxocholest-4-en-26-oate + 6 oxidized ferredoxin [iron-sulfur] cluster + 4 H2O [Frank 2015]; cholest-5-en-3beta-ol + 6 reduced [2Fe-2S] ferredoxin + 3 O2 -> (25S)-3beta-hydroxycholest-5-en-26-oate + 6 oxidized [2Fe-2S] ferredoxin + 4 H2O [Frank 2015]
KM in Mycolicibacterium smegmatis: 0.0041 mM for 7alpha-hydroxycholest-4-en-3-one (wild-type, pH 7.4, temperature not specified in the publication) [Frank 2015]; 0.0051 mM for 7alpha-hydroxycholest-4-en-3-one (mutant Y87W, pH 7.4, temperature not specified in the publication) [Frank 2015]; 0.0241 mM for cholest-4-en-3-one (mutant W87Y, pH 7.4, temperature not specified in the publication) [Frank 2015]
Expression in Mycolicibacterium smegmatis: expression is not upregulated in response to cholesterol [Frank 2015]
Variants in Mycolicibacterium smegmatis: W83Y (mutation to the corresponding residue of isoform CYP125A4. Mutation reduces the size of the binding pocket, reducing the ability to bind 7alpha-hydroxylated substrates) [Frank 2015]; Y83W (mutation to the corresponding residue of isoform CYP125A3. Mutation increases the size of the binding pocket, increasing the ability to bind 7alpha-hydroxylated substrates. Enzyme shows activity toward 4-cholesten-3-one, albeit with sigmoidal kinetics) [Frank 2015]
Crystal structure in Mycolicibacterium smegmatis: homology modeling of structure [Frank 2015]; to 2.26 A resolution [Frank 2015]
Substrates and products in Mycobacterium tuberculosis variant bovis: cholest-4-en-3-one + 2 reduced ferredoxin [iron-sulfur] cluster + 2 H+ + O2 -> 26-hydroxycholest-4-en-3-one + 2 oxidized ferredoxin [iron-sulfur] cluster + H2O (hydroxylation occurs at carbon 26 of the steroid side chain) [Capyk 2009]; cholesterol + reduced ferredoxin [iron-sulfur] cluster + O2 -> 26-hydroxycholesterol + oxidized ferredoxin [iron-sulfur] cluster + H2O (hydroxylation occurs at carbon 26 of the steroid side chain) [Capyk 2009]
Cofactors in Mycobacterium tuberculosis variant bovis: NADH [Capyk 2009]
Function in Mycobacterium tuberculosis variant bovis: physiological function (Cyp125 is essential for the growth of Mycobacterium bovis strain bacillus Calmette-Guerin on cholesterol) [Capyk 2009]
Expression in Mycobacterium tuberculosis variant bovis: up-regulated (cyp125 is up-regulated 7.1fold with growth on cholesterol) [Capyk 2009]
Molecular weight in Mycobacterium tuberculosis variant bovis: 48200 Da (MALDI-TOF mass spectrometry) [Capyk 2009]
Thermal stability in Mycobacterium tuberculosis variant bovis: 65 °C (the enzyme is heat inactivated by incubation at 65°C for 30 min) [Capyk 2009]
Cloning in Mycobacterium tuberculosis variant bovis: expressed in Rhodococcus jostii strain RHA1 [Capyk 2009]
Purification in Mycobacterium tuberculosis variant bovis: Source 15Q column chromatography [Capyk 2009]
Natural substrates and products in Mycobacterium tuberculosis H37Rv: cholest-5-en-3-beta-ol + 6 reduced [2Fe-2S] ferredoxin + 3 O2 -> (25S)-3beta-hydroxycholest-5-en-26-oate + 6 oxidized [2Fe-2S] ferredoxin + 4 H2O [Johnston 2012]; no substrates: 25-thia-27-norcholesterol, 24-bromochol-5-enol, 26-methylcholesta-5,25(26)-dienol [Johnston 2012]
Substrates and products in Mycobacterium tuberculosis H37Rv: cholest-4-en-3-one + 2 reduced ferredoxin [iron-sulfur] cluster + 2 H+ + O2 -> 26-hydroxycholest-4-en-3-one + 2 oxidized ferredoxin [iron-sulfur] cluster + H2O [Ouellet 2011]; cholest-4-en-3-one + 2 reduced ferredoxin [iron-sulfur] cluster + 2 H+ + O2 -> 26-hydroxycholest-4-en-3-one + 2 oxidized ferredoxin [iron-sulfur] cluster + H2O (hydroxylation occurs at carbon 26 of the steroid side chain) [Capyk 2009]; cholesterol + reduced ferredoxin [iron-sulfur] cluster + O2 -> 26-hydroxycholesterol + oxidized ferredoxin [iron-sulfur] cluster + H2O (hydroxylation occurs at carbon 26 of the steroid side chain) [Capyk 2009]; cholest-4-en-3-one + 2 reduced ferredoxin [iron-sulfur] cluster + 2 H+ + O2 -> (25S)-26-hydroxycholest-4-en-3-one + 2 oxidized ferredoxin [iron-sulfur] cluster + H2O (product: CYP125A1 generates oxidized sterols of the (25S)-26-hydroxy configuration) [Johnston 2010]; cholesterol + reduced ferredoxin [iron-sulfur] cluster + O2 -> 26-hydroxycholesterol + oxidized ferredoxin [iron-sulfur] cluster + H2O [Johnston 2010]; (25S)-25-bromo-27-norcholesterol + 6 reduced [2Fe-2S] ferredoxin + 3 O2 -> (25S)-25-bromo-27-norcholesterol-26-oate + 6 oxidized [2Fe-2S] ferredoxin + 4 H2O [Johnston 2012]; 26-methylcholesterol + 6 reduced [2Fe-2S] ferredoxin + 3 O2 -> (25S)-3beta-hydroxycholest-5-en-27-oate + 6 oxidized [2Fe-2S] ferredoxin + 4 H2O [Johnston 2012]
Cofactors in Rhodococcus jostii: heme [Rosloniec 2009]; NADH [Rosloniec 2009]
Function in Rhodococcus jostii: metabolism (CYP125 performs an obligate first step in cholesterol degradation. CYP125 is involved in steroid C26-carboxylic acid formation, catalysing the oxidation of C26 either to the corresponding carboxylic acid or to an intermediate state) [Rosloniec 2009]; physiological function (cyp125 is essential for Rhodococcus jostii strain RHA1 to grow on 3-hydroxysterols such as cholesterol, but not on 3-oxo sterol derivatives) [Rosloniec 2009]
Subunits in Rhodococcus jostii: x * 47200, calculated from amino acid sequence [Rosloniec 2009]
Molecular weight in Rhodococcus jostii: 47200 Da (x * 47200, calculated from amino acid sequence) [Rosloniec 2009]
Cloning in Rhodococcus jostii: expressed in Escherichia coli BL21(DE3) cells [Rosloniec 2009]
Purification in Rhodococcus jostii: Ni2+-NTA column chromatography [Rosloniec 2009]
Natural substrates and products in Mycobacterium tuberculosis CDC 1551: 27-hydroxycholest-4-en-3-one + 4 reduced ferredoxin [iron-sulfur] cluster + 4 H+ + O2 -> cholest-4-en-3-one-27-oic acid + 4 oxidized ferredoxin [iron-sulfur] cluster + 3 H2O [Ouellet 2010]; cholest-4-en-3-one + 2 reduced ferredoxin [iron-sulfur] cluster + 2 H+ + O2 -> 27-hydroxycholest-4-en-3-one + 2 oxidized ferredoxin [iron-sulfur] cluster + H2O (physiological substrate, the enzyme hydroxylates cholest-4-en-3-one at C-27) [Ouellet 2010]
Substrates and products in Mycobacterium tuberculosis CDC 1551: cholest-4-en-3-one + 2 reduced ferredoxin [iron-sulfur] cluster + 2 H+ + O2 -> (25S)-26-hydroxycholest-4-en-3-one + 2 oxidized ferredoxin [iron-sulfur] cluster + H2O (product: CYP125A1 generates oxidized sterols of the (25S)-26-hydroxy configuration) [Johnston 2010]; cholesterol + reduced ferredoxin [iron-sulfur] cluster + O2 -> 26-hydroxycholesterol + oxidized ferredoxin [iron-sulfur] cluster + H2O [Johnston 2010]
Substrates and products in Mycolicibacterium smegmatis ATCC 700084: 7alpha-hydroxycholest-4-en-3-one + 6 reduced ferredoxin [iron-sulfur] cluster + 6 H+ + 3 O2 -> (25S)-7alphahydroxy-3-oxocholest-4-en-26-oate + 6 oxidized ferredoxin [iron-sulfur] cluster + 4 H2O [Frank 2015]; cholest-4-en-3-one + 6 reduced ferredoxin [iron-sulfur] cluster + 6 H+ + 3 O2 -> (25S)-3-oxocholest-4-en-26-oate + 6 oxidized ferredoxin [iron-sulfur] cluster + 4 H2O [Frank 2015]; cholest-5-en-3beta-ol + 6 reduced [2Fe-2S] ferredoxin + 3 O2 -> (25S)-3beta-hydroxycholest-5-en-26-oate + 6 oxidized [2Fe-2S] ferredoxin + 4 H2O [Frank 2015]
Substrates and products in Mycobacterium tuberculosis variant bovis bacillus Calmette-Guerin: cholest-4-en-3-one + 2 reduced ferredoxin [iron-sulfur] cluster + 2 H+ + O2 -> 26-hydroxycholest-4-en-3-one + 2 oxidized ferredoxin [iron-sulfur] cluster + H2O (hydroxylation occurs at carbon 26 of the steroid side chain) [Capyk 2009]; cholesterol + reduced ferredoxin [iron-sulfur] cluster + O2 -> 26-hydroxycholesterol + oxidized ferredoxin [iron-sulfur] cluster + H2O (hydroxylation occurs at carbon 26 of the steroid side chain) [Capyk 2009]

Enzyme: EC 1.14.15.29: cholest-4-en-3-one 26-monooxygenase [(25S)-3-oxocholest-4-en-26-oate forming].
Class: Oxidoreductases > Acting on paired donors, with incorporation or reduction of molecular oxygen > With reduced iron-sulfur protein as one donor, and incorporation of one atom of oxygen into the other donor
Synonyms: cholest-4-en-3-one 26-monooxygenase, CYP125, CYP125A1, CYP125A3, CYP125A4, cytochrome P450 125, EC 1.14.13.141, Rv3545c, steroid C26-monooxygenase
MetaCyc pathways: cholesterol degradation to androstenedione I (cholesterol oxidase); cholesterol degradation to androstenedione II (cholesterol dehydrogenase)
Protein in Mycobacterium tuberculosis: studied in [Ouellet 2009, McLean 2009, Capyk 2009, Johnston 2010]; cyp125 (P9WPP1) [Ouellet 2011, Johnston 2012]; cyp125 (P9WPP0) [Ouellet 2010]
Names used in Mycobacterium tuberculosis: CYP125 [Ouellet 2009, McLean 2009, Capyk 2009]; CYP125A1 [Ouellet 2011, Johnston 2010, Ouellet 2010, Johnston 2012]; cytochrome P450 125 [Capyk 2009]; Rv3545c [Capyk 2009]; steroid C26-monooxygenase [Johnston 2010]
Protein in Mycolicibacterium smegmatis: MSMEG_3524 (A0QY38), cyp125 (A0R4Y3) [Frank 2015]
Names used in Mycolicibacterium smegmatis: CYP125A3 [Frank 2015]; CYP125A4 [Frank 2015]
Protein in Mycobacterium tuberculosis variant bovis: studied in [Capyk 2009]
Names used in Mycobacterium tuberculosis variant bovis: CYP125 [Capyk 2009]; cytochrome P450 125 [Capyk 2009]; Rv3545c [Capyk 2009]
Protein in Mycobacterium tuberculosis H37Rv: studied in [Ouellet 2009, Capyk 2009, Johnston 2010]; cyp125 (P9WPP1) [Ouellet 2011, Johnston 2012]
Protein in Rhodococcus jostii: studied in [Rosloniec 2009]
Names used in Rhodococcus jostii: CYP125 [Rosloniec 2009]; CYP125A1 [Rosloniec 2009]
Protein in Mycobacterium tuberculosis CDC 1551: studied in [Johnston 2010]; cyp125 (P9WPP0) [Ouellet 2010]
Protein in Mycolicibacterium smegmatis ATCC 700084: MSMEG_3524 (A0QY38), cyp125 (A0R4Y3) [Frank 2015]
Protein in Mycobacterium tuberculosis variant bovis bacillus Calmette-Guerin: studied in [Capyk 2009]

References:
[Ouellet 2009] Ouellet, H.; Lang, J.; Couture, M.; De Montellano, P. Reaction of Mycobacterium tuberculosis Cytochrome P450 enzymes with nitric oxide (2009), Biochemistry, 48, 863-872.
[Ouellet 2011] Ouellet, H.; Kells, P.; Ortiz De Montellano, P.; Podust, L. Reverse type I inhibitor of Mycobacterium tuberculosis CYP125A1 (2011), Bioorg. Med. Chem. Lett., 21, 332-337.
[McLean 2009] McLean, K.; Lafite, P.; Levy, C.; Cheesman, M.; Mast, N.; Pikuleva, I.; Leys, D.; Munro, A. The structure of Mycobacterium tuberculosis CYP125: Molecular basis for cholesterol binding in a P450 needed for host infection (2009), J. Biol. Chem., 284, 35524-35533.
[Capyk 2009] Capyk, J.; Kalscheuer, R.; Stewart, G.; Liu, J.; Kwon, H.; Zhao, R.; Okamoto, S.; Jacobs Jr., W.; Eltis, L.; Mohn, W. Mycobacterial cytochrome P450 125 (Cyp125) catalyzes the terminal hydroxylation of C27 steroids (2009), J. Biol. Chem., 284, 35534-35542.
[Johnston 2010] Johnston, J.B.; Ouellet, H.; Ortiz de Montellano, P.R. Functional redundancy of steroid C26-monooxygenase activity in Mycobacterium tuberculosis revealed by biochemical and genetic analyses (2010), J. Biol. Chem., 285, 36352-36360.
[Rosloniec 2009] Rosloniec, K.; Wilbrink, M.; Capyk, J.; Mohn, W.; Ostendorf, M.; Van Der Geize, R.; Dijkhuizen, L.; Eltis, L. Cytochrome P450 125 (CYP125) catalyses C26-hydroxylation to initiate sterol side-chain degradation in Rhodococcus jostii RHA1 (2009), Mol. Microbiol., 74, 1031-1043.
[Ouellet 2010] Ouellet, H.; Guan, S.; Johnston, J.; Chow, E.; Kells, P.; Burlingame, A.; Cox, J.; Podust, L.; De Montellano, P. Mycobacterium tuberculosis CYP125A1, a steroid C27 monooxygenase that detoxifies intracellularly generated cholest-4-en-3-one (2010), Mol. Microbiol., 77, 730-742.
[Frank 2015] Frank, D.J.; Waddling, C.A.; La, M.; Ortiz de Montellano, P.R. Cytochrome P450 125A4, the third cholesterol C-26 hydroxylase from Mycobacterium smegmatis (2015), Biochemistry, 54, 6909-6916 .
[Johnston 2012] Johnston, J.B.; Singh, A.A.; Clary, A.A.; Chen, C.K.; Hayes, P.Y.; Chow, S.; De Voss, J.J.; Ortiz de Montellano, P.R. Substrate analog studies of the omega-regiospecificity of Mycobacterium tuberculosis cholesterol metabolizing cytochrome P450 enzymes CYP124A1, CYP125A1 and CYP142A1 (2012), Bioorg. Med. Chem., 20, 4064-4081 .